Ubiquitin E3 ligase (CRY1, SKP1A, CUL1, FBXL3)

Organism: Homo sapiens

Subunits:
Cryptochrome-1 (CRY1, UniProt Q16526). Transcriptional repressor which forms a core component of the circadian clock. The circadian clock, an internal time-keeping system, regulates various physiological processes through the generation of approximately 24 hour circadian rhythms in gene expression, which are translated into rhythms in metabolism and behavior. It is derived from the Latin roots 'circa' (about) and 'diem' (day) and acts as an important regulator of a wide array of physiological functions including metabolism, sleep, body temperature, blood pressure, endocrine, immune, cardiovascular, and renal function. Consists of two major components: the central clock, residing in the suprachiasmatic nucleus (SCN) of the brain, and the peripheral clocks that are present in nearly every tissue and organ system. Both the central and peripheral clocks can be reset by environmental cues, also known as Zeitgebers (German for 'timegivers'). The predominant Zeitgeber for the central clock is light, which is sensed by retina and signals directly to the SCN. The central clock entrains the peripheral clocks through neuronal and hormonal signals, body temperature and feeding-related cues, aligning all clocks with the external light/dark cycle. Circadian rhythms allow an organism to achieve temporal homeostasis with its environment at the molecular level by regulating gene expression to create a peak of protein expression once every 24 hours to control when a particular physiological process is most active with respect to the solar day. Transcription and translation of core clock components (CLOCK, NPAS2, ARNTL/BMAL1, ARNTL2/BMAL2, PER1, PER2, PER3, CRY1 and CRY2) plays a critical role in rhythm generation, whereas delays imposed by post-translational modifications (PTMs) are important for determining the period (tau) of the rhythms (tau refers to the period of a rhythm and is the length, in time, of one complete cycle). A diurnal rhythm is synchronized with the day/night cycle, while the ultradian and infradian rhythms have a period shorter and longer than 24 hours, respectively. Disruptions in the circadian rhythms contribute to the pathology of cardiovascular diseases, cancer, metabolic syndromes and aging. A transcription/translation feedback loop (TTFL) forms the core of the molecular circadian clock mechanism. Transcription factors, CLOCK or NPAS2 and ARNTL/BMAL1 or ARNTL2/BMAL2, form the positive limb of the feedback loop, act in the form of a heterodimer and activate the transcription of core clock genes and clock-controlled genes (involved in key metabolic processes), harboring E-box elements (5'-CACGTG-3') within their promoters. The core clock genes: PER1/2/3 and CRY1/2 which are transcriptional repressors form the negative limb of the feedback loop and interact with the CLOCK|NPAS2-ARNTL/BMAL1|ARNTL2/BMAL2 heterodimer inhibiting its activity and thereby negatively regulating their own expression. This heterodimer also activates nuclear receptors NR1D1/2 and RORA/B/G, which form a second feedback loop and which activate and repress ARNTL/BMAL1 transcription, respectively. CRY1 and CRY2 have redundant functions but also differential and selective contributions at least in defining the pace of the SCN circadian clock and its circadian transcriptional outputs. More potent transcriptional repressor in cerebellum and liver than CRY2, though more effective in lengthening the period of the SCN oscillator. On its side, CRY2 seems to play a critical role in tuning SCN circadian period by opposing the action of CRY1. With CRY2, is dispensable for circadian rhythm generation but necessary for the development of intercellular networks for rhythm synchrony. Capable of translocating circadian clock core proteins such as PER proteins to the nucleus. Interacts with CLOCK-ARNTL/BMAL1 independently of PER proteins and is found at CLOCK-ARNTL/BMAL1-bound sites, suggesting that CRY may act as a molecular gatekeeper to maintain CLOCK-ARNTL/BMAL1 in a poised and repressed state until the proper time for transcriptional activation. Represses the CLOCK-ARNTL/BMAL1 induced transcription of BHLHE40/DEC1. Represses the CLOCK-ARNTL/BMAL1 induced transcription of ATF4, MTA1, KLF10 and NAMPT (By similarity). May repress circadian target genes expression in collaboration with HDAC1 and HDAC2 through histone deacetylation. Mediates the clock-control activation of ATR and modulates ATR-mediated DNA damage checkpoint. In liver, mediates circadian regulation of cAMP signaling and gluconeogenesis by binding to membrane-coupled G proteins and blocking glucagon-mediated increases in intracellular cAMP concentrations and CREB1 phosphorylation. Besides its role in the maintenance of the circadian clock, is also involved in the regulation of other processes. Represses glucocorticoid receptor NR3C1/GR-induced transcriptional activity by binding to glucocorticoid response elements (GREs). Plays a key role in glucose and lipid metabolism modulation, in part, through the transcriptional regulation of genes involved in these pathways, such as LEP or ACSL4.
Cullin-1 (CUL1, UniProt Q13616). Core component of multiple cullin-RING-based SCF (SKP1-CUL1-F-box protein) E3 ubiquitin-protein ligase complexes, which mediate the ubiquitination of proteins involved in cell cycle progression, signal transduction and transcription. In the SCF complex, serves as a rigid scaffold that organizes the SKP1-F-box protein and RBX1 subunits. May contribute to catalysis through positioning of the substrate and the ubiquitin-conjugating enzyme. The E3 ubiquitin-protein ligase activity of the complex is dependent on the neddylation of the cullin subunit and exchange of the substrate recognition component is mediated by TIP120A/CAND1. The functional specificity of the SCF complex depends on the F-box protein as substrate recognition component. SCF(BTRC) and SCF(FBXW11) direct ubiquitination of CTNNB1 and participate in Wnt signaling. SCF(FBXW11) directs ubiquitination of phosphorylated NFKBIA. SCF(BTRC) directs ubiquitination of NFKBIB, NFKBIE, ATF4, SMAD3, SMAD4, CDC25A, FBXO5 and probably NFKB2. SCF(SKP2) directs ubiquitination of phosphorylated CDKN1B/p27kip and is involved in regulation of G1/S transition. SCF(SKP2) directs ubiquitination of ORC1, CDT1, RBL2, ELF4, CDKN1A, RAG2, FOXO1A, and probably MYC and TAL1. SCF(FBXW7) directs ubiquitination of cyclin E, NOTCH1 released notch intracellular domain (NICD), and probably PSEN1. SCF(FBXW2) directs ubiquitination of GCM1. SCF(FBXO32) directs ubiquitination of MYOD1. SCF(FBXO7) directs ubiquitination of BIRC2 and DLGAP5. SCF(FBXO33) directs ubiquitination of YBX1. SCF(FBXO1) directs ubiquitination of BCL6 and DTL but does not seem to direct ubiquitination of TP53. SCF(BTRC) mediates the ubiquitination of NFKBIA at 'Lys-21' and 'Lys-22'; the degradation frees the associated NFKB1-RELA dimer to translocate into the nucleus and to activate transcription. SCF(CCNF) directs ubiquitination of CCP110. SCF(FBXL3) and SCF(FBXL21) direct ubiquitination of CRY1 and CRY2. SCF(FBXO9) direct ubiquitination of TTI1 and TELO2. SCF(FBXO10) directs ubiquitination of BCL2.
F-box/LRR-repeat protein 3 (FBXL3, UniProt Q9UKT7). Substrate-recognition component of the SCF(FBXL3) E3 ubiquitin ligase complex involved in circadian rhythm function. Plays a key role in the maintenance of both the speed and the robustness of the circadian clock oscillation. The SCF(FBXL3) complex mainly acts in the nucleus and mediates ubiquitination and subsequent degradation of CRY1 and CRY2. Activity of the SCF(FBXL3) complex is counteracted by the SCF(FBXL21) complex.
S-phase kinase-associated protein 1 (SKP1, UniProt P63208). Essential component of the SCF (SKP1-CUL1-F-box protein) ubiquitin ligase complex, which mediates the ubiquitination of proteins involved in cell cycle progression, signal transduction and transcription. In the SCF complex, serves as an adapter that links the F-box protein to CUL1. The functional specificity of the SCF complex depends on the F-box protein as substrate recognition component. SCF(BTRC) and SCF(FBXW11) direct ubiquitination of CTNNB1 and participate in Wnt signaling. SCF(FBXW11) directs ubiquitination of phosphorylated NFKBIA. SCF(BTRC) directs ubiquitination of NFKBIB, NFKBIE, ATF4, SMAD3, SMAD4, CDC25A, FBXO5 and probably NFKB2. SCF(SKP2) directs ubiquitination of phosphorylated CDKN1B/p27kip and is involved in regulation of G1/S transition. SCF(SKP2) directs ubiquitination of ORC1, CDT1, RBL2, ELF4, CDKN1A, RAG2, FOXO1A, and probably MYC and TAL1. SCF(FBXW7) directs ubiquitination of cyclin E, NOTCH1 released notch intracellular domain (NICD), and probably PSEN1. SCF(FBXW2) directs ubiquitination of GCM1. SCF(FBXO32) directs ubiquitination of MYOD1. SCF(FBXO7) directs ubiquitination of BIRC2 and DLGAP5. SCF(FBXO33) directs ubiquitination of YBX1. SCF(FBXO11) directs ubiquitination of BCL6 and DTL but does not seem to direct ubiquitination of TP53. SCF(BTRC) mediates the ubiquitination of NFKBIA at 'Lys-21' and 'Lys-22'; the degradation frees the associated NFKB1-RELA dimer to translocate into the nucleus and to activate transcription. SCF(CCNF) directs ubiquitination of CCP110. SCF(FBXL3) and SCF(FBXL21) direct ubiquitination of CRY1 and CRY2. SCF(FBXO9) direct ubiquitination of TTI1 and TELO2. SCF(FBXO10) direct ubiquitination of BCL2.